Gene cluster studied by experiment.
Organism: Actinoplanes sp. SE50/110
Genome: CP003170.1, 4053711-4085799
Loci: ACPL_3663-ACPL_3684
Evidence: SDS-PAGE, protein fingerprinting (MALDI-TOF PMF)
PMID: 22944206

Genes in order:

ACPL_3663 (acbZ), 1-3228 (+): CAZyme, GH13_13 + CBM41 + CBM41
ACPL_3664 (acbY), 3293-4096 (-): ABC transporter permease protein
ACPL_3665 (acbX), 4093-4896 (-): ABC transporter permease protein
ACPL_3666 (acbW), 4893-5966 (-): transporter, TC 3.A.1.141.1
ACPL_3667 (acbV), 6806-8101 (+): dTDP-4-keto-6-deoxy-glucose 4-aminotransferase
ACPL_3668 (acbU), 8098-9576 (+): 1-epi-valienol-7-phosphate 1-kinase
ACPL_3669 (acbS), 9581-11710 (+): CAZyme, GT5
ACPL_3670 (acbR), 11707-12798 (+): 1-epi-valienol-1, 7-bisphosphate-1-adenylyltransferase
ACPL_3671 (acbP), 12795-13382 (+): signal transduction protein, NUDIX
ACPL_3672 (acbI), 13370-15574 (+): CAZyme, GT5
ACPL_3673 (acbJ), 15576-16427 (+): putative hydrolase
ACPL_3674 (acbQ), 16424-18520 (+): CAZyme, GH77
ACPL_3675 (acbK), 18552-19451 (+): signal transduction protein, PfkB,PfkB
ACPL_3676 (acbM), 19448-20527 (+): 2-epi-5-epi-valiolone 7-kinase
ACPL_3677 (acbL), 20524-21624 (+): cyclitol dehydrogenase
ACPL_3678 (acbN), 21621-22376 (+): cyclitol oxidoreductase
ACPL_3679 (acbO), 22373-23185 (+): 2-epi-5-epi-valiolone-7-phosphate 2-epimerase
ACPL_3680 (acbC), 23182-24378 (+): 2-epi-5-epi-valiolone synthase
ACPL_3681 (acbB), 24439-25401 (-): dTDP-glucose 4,6-dehydratase
ACPL_3682 (acbA), 25559-26395 (+): glucose-1-phosphate thymidylyltransferase
ACPL_3683 (acbE), 26488-29589 (-): CAZyme, GH13_13 + CBM41 + CBM41
ACPL_3684 (acbD), 29915-32089 (+): CAZyme, GH13_2 + CBM20

Together, these records describe alpha-glucan biosynthesis locus of Actinoplanes sp. SE50/110 (PUL0454).